flr (ZFIN:ZDB-GENE-070117-2066)
GO-CAM causal activity model. Organism: Danio rerio.

Annotated activities:
- ift70 acts causally upstream of or within cilium assembly [genetic interaction: PMID 21602787]
- ift70 acts causally upstream of or within opsin transport [genetic interaction: PMID 21602787]
- ift70 acts causally upstream of or within establishment of planar polarity [genetic interaction: PMID 21602787]
- ift70 acts causally upstream of or within determination of left/right symmetry [mutant phenotype: PMID 17761526]
- ift70 acts causally upstream of or within protein polyglutamylation [mutant phenotype: PMID 17761526]
- ift70 has tubulin-glycine ligase activity [mutant phenotype: PMID 21262966]
Other statements:
- ift70 (located in motile cilium) [direct assay: PMID 17761526]